Pathway figure: Extrinsic apoptosis execution
Paper: A Probabilistic Approach to Explore Signal Execution Mechanisms With Limited Experimental Data. Michael A. Kochen, et al. Front Genet. 2020;11:686. PMC7381302, F1
Automatic matches of the figure's words to Homo sapiens gene names (unchecked): FADD, BAD, BID, BCL2, BAX, C6, C9, C3, XIAP, PARP1, PARP2, PARP3, TIPARP, PARP6, PARP8, PARP10, PARP15, PARP4, TNKS, PARP14, PARP16, PARP11, PARP12, TNKS2, PARP9

Caption: Extrinsic apoptosis execution. Extrinsic apoptosis is a receptor mediated process for programmed cell death. The Type I/II phenotypes for the extrinsic apoptosis system were first described by . In that work they examined several cell lines and classified them into those that required the mitochondrial pathway to achieve apoptosis (Type II) and those that do not (Type I). They made several interesting conclusions. They found that Type II cells had relatively weak DISC formation, that both phenotypes responded equally well to receptor mediated cell death, that there was a delay in caspase activation in Type II cells, and that caspase activation happened upstream of mitochondrial activation in Type I cells and downstream in Type II. More recently, XIAP has also been put forth as a critical regulator in the choice of apoptotic phenotype. In they examined hepatocytes (Type II cells) and lymphocytes (Type I cells) under different conditions to examine the role XIAP plays in Type I/II determination. They made several observations upon Fas ligand or Fas-antibody induced apoptosis such as higher levels of XIAP in Type II cells and higher caspase effector activity in XIAP/Bid deficient mice versus apoptosis resistant Bid-only knockouts. In all, they concluded that XIAP is the key regulator that determines the choice of pathway. Extrinsic apoptosis is initiated when a death inducing member of the tumor necrosis factor (TNF) superfamily of receptors (FasR, TNFR1, etc.) is bound by its respective ligand (FasL, TNF-α, etc.), setting off a sequence biochemical events that result in the orderly deconstruction of the cell (). The first stage of this sequence is the assembly of the DISC at the cell membrane ① and the subsequent activation of Caspase-8. Upon ligand binding and oligomerization of a receptor such as FasR or TRAIL, an adapter protein, like FADD (Fas-associated protein with death domain), is recruited to the receptors cytoplasmic tail (; ; ). FADD, in turn, recruits Caspase-8 via their respective death effector domains (DEDs), thus completing DISC formation (; ). Other DISC components could also be included here, such as the regulator cFlip (). Once recruited, proximal Procaspase-8 monomers dimerize, inducing their autoproteolytic activity and producing active Caspase-8 (; ; ). After Caspase-8 activation the apoptotic signal can progress down two distinct pathways that both lead to the activation of Caspase-3 and the ensuing proteolysis of downstream targets. One pathway consists of a caspase cascade in which active Caspase-8 directly cleaves and activates Caspase-3 ② (), while another, more complex pathway is routed through the mitochondria. In the mitochondrial pathway Caspase-8 cleaves the pro-apoptotic Bcl-2 family protein Bid in the cytosol, which then migrates to the mitochondria ③ where it initiates mitochondrial outer membrane permeabilization (MOMP) and the release of pro-apoptotic factors that lead to Caspase-3 activation (; ). MOMP has its own set of regulators that govern the strength of apoptotic signaling through the mitochondria ④. After Caspase-8 activated Bid, (tBid), migrates to the mitochondria it activates proteins in the outer mitochondrial membrane, such as Bax, that subsequently self-aggregate into membrane pores and allow exportation of Cytochrome-c and Smac/DIABLO to the cytosol (). Bid and Bax are examples of pro-apoptotic proteins from the Bcl-2 family, all of which share BH domain homology (). Other members of this family act as MOMP regulators; the anti-apoptotic Bcl-2, for example, binds and inhibits both Bid and Bax while the pro-apoptotic Bad similarly binds and inhibits its target, Bcl-2 (; ; ; ). Many other pro- and anti-apoptotic members of the Bcl-2 family have been discovered and together regulate MOMP (). Regardless of which pathway is chosen, the intermediate results are Caspase-3 activation and subsequent cleavage of PARP ⑧, a proxy for cell death in the analyses here (; ). XIAP (X-linked inhibitor of apoptosis protein) is an inhibitor of Caspase-3 and has been proposed to be a key regulator in determining the Type I/II apoptotic phenotype of a cell (). XIAP sequesters Caspase-3 but also contains a ubiquitin ligase domain that directly targets Caspase-3 for degradation. The inhibitor also sequesters and inhibits the Caspase-3 activating Caspase-9 residing within the apoptosome complex (; ; ). Apoptosome formation is initiated by Cytochrome-c exported from the mitochondria during MOMP ⑤. Cytochrome-c induces the protein APAF-1 to oligomerize and subsequently recruit and activate Caspase-9, thus forming the complex (). Another MOMP export, the protein Smac/DIABLO ⑥, binds and inhibits XIAP, working in tandem with Cytochrome-c to oppose XIAP and carry out the apoptosis inducing activity of the Type II pathway (). Finally, Procaspase/Caspase-6 constitutes a feed forward loop between Caspase-3 and Caspase-8 ⑦ ().
